RHEA:16857: site-specific DNA-methyltransferase (cytosine-N(4)-specific)

Enzyme classification: EC 2.1.1.113, site-specific DNA-methyltransferase (cytosine-N(4)-specific)
Equation: a 2'-deoxycytidine in DNA + S-adenosyl-L-methionine = an N(4)-methyl-2'-deoxycytidine in DNA + S-adenosyl-L-homocysteine + H(+)
Left side:
- a 2'-deoxycytidine in DNA: GENERIC:11369; reactive part dCMP residue (CHEBI:85452)
- S-adenosyl-L-methionine [S-adenosyl-L-methionine zwitterion]: CHEBI:59789; formula C15H23N6O5S, charge 1; SMILES C[S+](CC[C@H]([NH3+])C(=O)[O-])C[C@H]1O[C@@H](n2cnc3c(N)ncnc32)[C@H](O)[C@@H]1O
Right side:
- an N(4)-methyl-2'-deoxycytidine in DNA: GENERIC:13674; reactive part N(4)-methyl-dCMP residue (CHEBI:137933)
- S-adenosyl-L-homocysteine [S-adenosyl-L-homocysteine zwitterion]: CHEBI:57856; formula C14H20N6O5S, charge 0; SMILES Nc1ncnc2c1ncn2[C@@H]1O[C@H](CSCC[C@H]([NH3+])C(=O)[O-])[C@@H](O)[C@H]1O
- H(+) [hydron]: CHEBI:15378; formula H, charge 1; SMILES [H+]
Reaction SMILES (left to right): *O[C@H]1C[C@H](N2C=CC(N)=NC2=O)O[C@@H]1COP(*)(=O)[O-].C[S+](CC[C@H]([NH3+])C(=O)[O-])C[C@H]1O[C@@H](N2C=NC3=C2N=CN=C3N)[C@H](O)[C@@H]1O>>*O[C@H]1C[C@H](N2C=CC(NC)=NC2=O)O[C@@H]1COP(*)(=O)[O-].NC1=NC=NC2=C1N=CN2[C@@H]1O[C@H](CSCC[C@H]([NH3+])C(=O)[O-])[C@@H](O)[C@H]1O.[H+]
Status: approved, chemically balanced.
Gene Ontology function: GO:0015667 site-specific DNA-methyltransferase (cytosine-N4-specific) activity
Cross-references: MetaCyc 2.1.1.113-RXN; KEGG R03003

Enzymes curated in Swiss-Prot (24 proteins, 17 organisms):
- Bacillus amyloliquefaciens (Bacillus velezensis): bamHIIM, Orphan methyltransferase M.BamHII (P18051); bamHIM, Type II methyltransferase M.BamHI (P23941; experimental; PMID:1901989)
- Citrobacter freundii: cfr9IM, Type II methyltransferase M.Cfr9I (P14243); cfrBIM, Type II methyltransferase M.CfrBI (Q04845; experimental; PMID:8335262)
- Marchantia polymorpha (Common liverwort) (Marchantia aquatica): DN4MT1A, DNA (cytosine-4)-methyltransferase 1a (A0A2R6X3K9; physiological direction left-to-right; experimental; PMID:40209706); DN4MT1B, DNA (cytosine-4)-methyltransferase 1b (A0A2R6X3L5; physiological direction left-to-right; experimental; PMID:40209706)
- Methanothermobacter thermautotrophicus (Methanobacterium thermoformicicum): mthZIM, Type II methyltransferase M.MthZI (P29568; experimental; PMID:1408820)
- Serratia marcescens: smaIM, Type II methyltransferase M.SmaI (P14230; experimental; PMID:2251121)
- Anabaena variabilis: avaIM, Type II methyltransferase M.AvaI (P0A462; by similarity)
- Bacillus sp. (strain NEB-606): bslIM, Type II beta methyltransferase M.BslI (Q9LAI2)
- Bacillus subtilis: bglIM, Type II methyltransferase M.BglI (O68556); bglIIM, Type II methyltransferase M.BglII (Q45489)
- Geobacillus stearothermophilus (Bacillus stearothermophilus): bsoBIM, Type II methyltransferase M.BsoBI (P70986; by similarity)
- Kocuria varians (Micrococcus varians): mvaIM, Type II methyltransferase M.MvaI (P14244)
- Methanocaldococcus jannaschii (strain ATCC 43067 / DSM 2661 / JAL-1 / JCM 10045 / NBRC 100440) (Methanococcus jannaschii): mjaIM, Type II methyltransferase M.MjaI (Q58392); mjaVIM, Type II methyltransferase M.MjaVI (Q58606); mjaIIM, Type II methyltransferase M.MjaII (Q58843); mjaVM, Type II methyltransferase M.MjaV (Q58893)
- Methanothermobacter wolfeii (Methanobacterium wolfei): mwoIM, Type II methyltransferase M.MwoI (O59647)
- Nostoc sp. (strain PCC 7120 / SAG 25.82 / UTEX 2576): avaIM, Type II methyltransferase M.AvaI (P0A461)
- Proteus hauseri: pvuIIM, Type II methyltransferase M.PvuII (P11409)
- Streptomyces caespitosus: scaIM, Type II methyltransferase M.ScaI (O52692; by similarity)
- Streptomyces fimbriatus: sfiIM, Type II methyltransferase M.SfiI (O52513)
- Xanthomonas campestris pv. cyanopsidis: xcyIM, Type II methyltransferase M.XycI (P30774)

Literature: PMID:2159140, PMID:2172084, PMID:2690010, PMID:1408820, PMID:6267988
